MNXR201924: reaction in the MetaNetX namespace

Reaction: UTP (MNXM1101474) [side 1] + CTP (MNXM1103718) [side 2] = UTP (MNXM1101474) [side 2] + CTP (MNXM1103718) [side 1]
Mass and charge balanced. Transport between compartments.

The same reaction in each source database:
- Rhea 73531: UTP(in) + CTP(out) = UTP(out) + CTP(in)
